Complex: p19-Cdk4 complex
Species: Mus musculus
Database: CORUM
Functions: mitotic cell cycle; regulation of cell cycle; protein binding; negative regulation of protein kinase activity; kinase inhibitor activity
Purification: pull down
Reference: PMID 7739547

Subunits (2):
- Cdk4 (cyclin dependent kinase 4): Cyclin-dependent kinase 4
- Cdkn2d (cyclin dependent kinase inhibitor 2D): Cyclin-dependent kinase 4 inhibitor D
